Type: protein
Organism: Homo sapiens

Curated causal relations that act on it:
- GSC (Homeobox protein goosecoid) represses the expression of [this protein] by transcriptional regulation (indirect).
  Evidence (PMID 22178155; Homo sapiens, embryonic stem cell): We found that [this protein] repressed GSC expression and promoted formation of posterior streak-like progeny in response to BMP4, and conversely that GSC repressed [this protein] expression and was required for development of anterior streak-like progeny in response to activin.

Regulated entity: EVX1
Identifier: P49640
Protein name: Homeobox even-skipped homolog protein 1